Type: synthetic organic, approved drug

Targets:
- MRGPRX1 [MRGPRX1] (agonist; pEC50 3.5; human; PMID 20004959)
- TAS2R3 [TAS2R3] (agonist; human; PMID 20022913)
-  (pIC50 8.1; plasmodium falciparum d6; [3H]-hypoxanthine incorporation; PMID 22363211)
-  (pIC50 6.7; plasmodium falciparum k1; [3H]-hypoxanthine incorporation; PMID 22363211)
-  (pIC50 6.6; plasmodium falciparum w2; [3H]-hypoxanthine incorporation; PMID 22363211)
-  (pIC50 7.0; plasmodium falciparum tm90c2a; [3H]-hypoxanthine incorporation; PMID 22363211)
-  (pIC50 7.2; plasmodium falciparum 7g8; [3H]-hypoxanthine incorporation; PMID 22363211)
-  (pIC50 7.9; plasmodium falciparum nf54; [3H]-hypoxanthine incorporation; PMID 22363211)
-  (pIC50 6.5; plasmodium falciparum v1/s; [3H]-hypoxanthine incorporation; PMID 22363211)

Ligand: chloroquine